Tosufloxacin (USAN)
KEGG drug D02317

Properties
  Formula: C19H15F3N4O3
  Exact mass: 404.1096
  Mol weight: 404.34

Efficacy
  Antibacterial, Nucleic acid biosynthesis inhibitor

Targets
  DNA gyrase
  topoisomerase IV

Interactions
  Drug interaction

Class
  Antibacterial
  DG01550  Quinolone
  DG01549  Fluoroquinolone

Classification
  Anatomical Therapeutic Chemical (ATC) classification > J ANTIINFECTIVES FOR SYSTEMIC USE > J01 ANTIBACTERIALS FOR SYSTEMIC USE > J01M QUINOLONE ANTIBACTERIALS > J01MA Fluoroquinolones > J01MA22 Tosufloxacin
  Anatomical Therapeutic Chemical (ATC) classification > S SENSORY ORGANS > S01 OPHTHALMOLOGICALS > S01A ANTIINFECTIVES > S01AE Fluoroquinolones > S01AE09 Tosufloxacin
  Drug groups > Antibacterial > DG01550  Quinolone > DG01549  Fluoroquinolone > DG01217  Tosufloxacin
  Antimicrobials > Antibacterials > Nucleic acid synthesis inhibitor > Fluoroquinolone

Comment
  Fluoroquinolones
  ATC code: J01MA22 S01AE09
  Chemical structure group: DG01217
  Product (DG01217): D01996<JP>

Cross-references
  CAS: 100490-36-6
  PubChem: 7849376
  ChEBI: 77573
  LigandBox: D02317
  NIKKAJI: J243.072J
